MNXR204774: reaction in the MetaNetX namespace

Reaction: NADH (MNXM10) + acetyl-CoA (MNXM1104266) + FADH2 (MNXM1105762) + 7,10,13-hexadecatrienoylcoa (MNXM1560620) + 3 H(+) (MNXM1) = (9Z,12Z,15Z)-octadecatrienoyl-CoA (MNXM1104785) + FAD (MNXM1364149) + CoA (MNXM727276) + NAD(+) (MNXM8) + H2O (WATER)
Mass and charge balanced.
Compounds:
- NADH (MNXM10; chebi:57945), C21H27N7O14P2, charge -2, SMILES NC(=O)C1=CN([C@@H]2O[C@H](COP(=O)([O-])OP(=O)([O-])OC[C@H]3O[C@@H](N4C=NC5=C4N=CN=C5N)[C@H](O)[C@@H]3O)[C@@H](O)[C@H]2O)C=CC1
- acetyl-CoA (MNXM1104266; chebi:57288), C23H34N7O17P3S, charge -4, SMILES CC(=O)SCCNC(=O)CCNC(=O)[C@H](O)C(C)(C)COP(=O)([O-])OP(=O)([O-])OC[C@H]1O[C@@H](N2C=NC3=C2N=CN=C3N)[C@H](O)[C@@H]1OP(=O)([O-])[O-]
- FADH2 (MNXM1105762; chebi:58307), C27H33N9O15P2, charge -2, SMILES CC1=CC2=C(C=C1C)N(C[C@H](O)[C@H](O)[C@H](O)COP(=O)([O-])OP(=O)([O-])OC[C@H]1O[C@@H](N3C=NC4=C3N=CN=C4N)[C@H](O)[C@@H]1O)C1=C(N2)C(=O)NC(=O)N1
- 7,10,13-hexadecatrienoylcoa (MNXM1560620; vmhM:hexdtrcoa), C37H56N7O17P3S, charge -4, SMILES CC/C=C/C/C=C/C/C=C/CCCCCC(=O)SCCN=C([O-])CCN=C([O-])[C@@H](O)C(C)(C)COP(=O)(O)OP(=O)(O)OC[C@@H]1O[C@H](N2C=NC3=C(N)N=CN=C32)[C@@H](O)[C@H]1OP(=O)([O-])[O-]
- H(+) (MNXM1; mnx:PROTON), H, charge 1, SMILES [H+]
- (9Z,12Z,15Z)-octadecatrienoyl-CoA (MNXM1104785; chebi:74034), C39H60N7O17P3S, charge -4, SMILES CC/C=C\C/C=C\C/C=C\CCCCCCCC(=O)SCCNC(=O)CCNC(=O)[C@H](O)C(C)(C)COP(=O)([O-])OP(=O)([O-])OC[C@H]1O[C@@H](N2C=NC3=C2N=CN=C3N)[C@H](O)[C@@H]1OP(=O)([O-])[O-]
- FAD (MNXM1364149; chebi:57692), C27H33N9O15P2, charge 0, SMILES CC1=CC2=C(C=C1C)N(C[C@H](O)[C@H](O)[C@H](O)COP(=O)(O)OP(=O)(O)OC[C@H]1O[C@@H](N3C=NC4=C3N=CN=C4N)[C@H](O)[C@@H]1O)C1=NC(=O)NC(=O)C1=N2
- CoA (MNXM727276; chebi:57287), C21H32N7O16P3S, charge -4, SMILES CC(C)(COP(=O)([O-])OP(=O)([O-])OC[C@H]1O[C@@H](N2C=NC3=C2N=CN=C3N)[C@H](O)[C@@H]1OP(=O)([O-])[O-])[C@@H](O)C(=O)NCCC(=O)NCCS
- NAD(+) (MNXM8; chebi:57540), C21H26N7O14P2, charge -1, SMILES NC(=O)C1=CC=C[N+]([C@@H]2O[C@H](COP(=O)([O-])OP(=O)([O-])OC[C@H]3O[C@@H](N4C=NC5=C4N=CN=C5N)[C@H](O)[C@@H]3O)[C@@H](O)[C@H]2O)=C1
- H2O (WATER; mnx:WATER), H2O, charge 0, SMILES [H]O[H]

The same reaction in each source database:
- VMH FAOXC183C163m: Water + Nicotinamide adenine dinucleotide + Coenzyme A + Flavin adenine dinucleotide oxidized + alpha-Linolenoyl-CoA => h + Nicotinamide adenine dinucleotide - reduced + Acetyl-CoA + Flavin adenine dinucleotide reduced + 7,10,13-hexadecatrienoylcoa
